CSRP1: innate immunity interactions
Curated in InnateDB. Organism: Homo sapiens.

- RNF2 interacts with CSRP1 (physical association). anti bait coimmunoprecipitation, epithelial cell, prostate gland, PMID 24457600; affinity chromatography technology, PMID 24457600
- SUZ12 interacts with CSRP1 (physical association). anti bait coimmunoprecipitation, epithelial cell, prostate gland, PMID 24457600; affinity chromatography technology, PMID 24457600